# mmu-miR-7b-5p

Organism: Mus musculus
Source: DIANA-TarBase

Targets supported by HITS-CLIP (66):
Adnp2, Alg11, Appl1, Arhgef1, Ark2n, Atp11b, Cdc42bpg, Cmtr1, Dennd1b, Dmxl1, Dusp7, Eea1, Fez2, Galt, Gm28043, Gmcl1, Gzmb, H2-T23, Hinfp, Hypk, Ikbkb, Il2rb, Il2rg, Il6ra, Impa1,
Kat6a, Kcnn4, Lpar6, Lrp10, Macir, Mad2l1, Mecr, Mfsd11, Mreg, Nuak1, Osm, Pan2, Pcgf3, Pdcd11, Pou2f1, Ppil4, Pvr, Qki, Rab21, Rasgrp1, Rassf3, Rnf168, Rras2, Rreb1, Rrp8,
Satb1, Sertad3, Sesn2, Setdb1, Slc36a4, Smyd5, St3gal1, Tbcel, Tbl1xr1, Tbx3, Thoc1, Vti1a, Wipf2, Ythdc1, Zfp280d, Zfp609

Targets supported by HITS-CLIP; sRNA-Seq (60):
- Ago2 (argonaute RISC catalytic subunit 2)
- Agps (alkylglycerone phosphate synthase)
- Atp5f1d (ATP synthase F1 subunit delta)
- Ccm2 (cerebral cavernous malformation 2)
- Cdc42se1 (CDC42 small effector 1)
- Ckap2 (cytoskeleton associated protein 2)
- Csde1 (cold shock domain containing E1, RNA binding)
- Dnajb1 (DnaJ heat shock protein family (Hsp40) member B1)
- Dynll2 (dynein light chain LC8-type 2)
- Eif5b (eukaryotic translation initiation factor 5B)
- Ghitm (growth hormone inducible transmembrane protein)
- Gsk3b (glycogen synthase kinase 3 beta)
- H2bc18 (H2B clustered histone 18)
- Hk1 (hexokinase 1)
- Hnrnpf (heterogeneous nuclear ribonucleoprotein F)
- Hpcal1 (hippocalcin-like 1)
- Ier3 (immediate early response 3)
- Iqgap1 (IQ motif containing GTPase activating protein 1)
- Ireb2 (iron responsive element binding protein 2)
- Map3k7 (mitogen-activated protein kinase kinase kinase 7)
- Marchf8 (membrane associated ring-CH-type finger 8)
- Mast2 (microtubule associated serine/threonine kinase 2)
- Mat2a (methionine adenosyltransferase 2A)
- Mcm4 (minichromosome maintenance complex component 4)
- Mgat1 (mannoside acetylglucosaminyltransferase 1)
- Ncaph2 (non-SMC condensin II complex, subunit H2)
- Ncbp1 (nuclear cap binding protein subunit 1)
- Nck1 (non-catalytic region of tyrosine kinase adaptor protein 1)
- Notch2 (notch 2)
- Osbp (oxysterol binding protein)
- Paip2 (polyadenylate-binding protein-interacting protein 2)
- Phf20 (PHD finger protein 20)
- Pip5k1a (phosphatidylinositol-4-phosphate 5-kinase, type 1 alpha)
- Ppp4c (protein phosphatase 4, catalytic subunit)
- Psap (prosaposin)
- Psmc1 (protease (prosome, macropain) 26S subunit, ATPase 1)
- Pttg1ip (pituitary tumor-transforming 1 interacting protein)
- Raph1 (Ras association (RalGDS/AF-6) and pleckstrin homology domains 1)
- Rcn2 (reticulocalbin 2)
- Reep3 (receptor accessory protein 3)
- Riok3 (RIO kinase 3)
- Rpl37 (ribosomal protein L37)
- Rpl4 (ribosomal protein L4)
- Scaf1 (SR-related CTD-associated factor 1)
- Selenot (selenoprotein T)
- Serf2 (small EDRK-rich factor 2)
- Sf3b1 (splicing factor 3b, subunit 1)
- Slc25a1 (solute carrier family 25 (mitochondrial carrier, citrate transporter), member 1)
- Smc3 (structural maintenance of chromosomes 3)
- Snd1 (staphylococcal nuclease and tudor domain containing 1)
- Spryd3 (SPRY domain containing 3)
- Sub1 (SUB1 homolog, transcriptional regulator)
- Tgfbr2 (transforming growth factor, beta receptor II)
- Tpr (translocated promoter region, nuclear basket protein)
- Trim44 (tripartite motif-containing 44)
- Tuba4a (tubulin, alpha 4A)
- Uba2 (ubiquitin-like modifier activating enzyme 2)
- Vim (vimentin)
- Wbp11 (WW domain binding protein 11)
- Zmym2 (zinc finger, MYM-type 2)

Targets supported by Western Blot (3):
Prkaa1, Dcstamp, Cd9

Targets supported by qPCR (6):
- Akt1 (Akt serine/threonine kinase 1)
- Atp6v0d2 (ATPase, H+ transporting, lysosomal V0 subunit D2)
- Nfkb1 (nuclear factor of kappa light polypeptide gene enhancer in B cells 1, p105)
- Ocstamp (osteoclast stimulatory transmembrane protein)
- Oscar (osteoclast associated receptor)
- Tal1 (T cell acute lymphocytic leukemia 1)

Targets supported by qPCR; Western Blot (3):
Cd47, Fos, Nfatc1
